Text mining of the figure suggests these Homo sapiens genes: NDUFAB1, NDUFS6, MUL1, FASN

Caption: Schematic diagram of proposed lipogenic pathway regulated by MUL1 during conditions of HFD. MUL1 inactivation in mice impairs mitophagy and affects lipogenesis, fatty acid synthesis, and energy expenditure (β-oxidation) during dietary overload. Mul1(−/−) mice on HFD have decreased expression of SCD1 and activation of phosphorylated-AMPK (pAMPK) which in turn downregulates the protein level of ACC1 and FASN enzymes. Additionally, pAMPK1 increases the expression of CPT1 in the OMM that is involved in the transport of fatty acids into the mitochondria for β-oxidation. CPT1 expression increased and is further regulated by the downregulation of malonyl-CoA. Low levels of malonyl-CoA and reduction in FASN protein invariably inhibit the synthesis of fatty acids. In addition, the downregulation of SCD1 decreases the production of monounsaturated fatty acids (MUFA) and reduces lipogenesis. Furthermore, increased expression of NDUFAB1 and NDUFS6 promotes the activity of complex I of ETC., and enhances mitochondrial metabolism
Paper: Inactivation of mitochondrial MUL1 E3 ubiquitin ligase deregulates mitophagy and prevents diet-induced obesity in mice. Lucia Cilenti, et al. Front Mol Biosci. 2024;11(NA). PMC11079312, F8
Pathway figure: Proposed lipogenic pathway regulated by MUL1 during conditions of HFD
